Pathway figure: Mechanism diagram of prokaryotic AMPylation regulating eukaryotic-related functions
Paper: AMPylation: key roles in biological regulation across prokaryotes and eukaryotes. Xinyi Wang, et al. Front Cell Infect Microbiol. 2026 Jan 29;16(NA). PMC12894286, F3
Automatic matches of the figure's words to Homo sapiens gene names (unchecked): RHO, NLRC4, CDC42

Caption: Mechanism diagram of prokaryotic AMPylation regulating eukaryotic-related functions. (A) VopS inactivates Rho GTPases through AMPylation, disrupting ASC speck assembly. This prevents effective recruitment and activation of the NLRC4 inflammasome to caspase-1, reducing proinflammatory factor release and weakening the host’s inflammatory response to bacterial infection. VopS AMPylation disrupts the binding between Rho GTPases and PAK, preventing PAK activation. resulting in uncontrolled actin rearrangement and loss of normal cell morphology; VopS directly blocks the interaction between Rho GTPases and IAP through AMPylation, preventing IAP from mediating GTPase ubiquitination via E3 ubiquitin ligase activity and reducing degradation; VopS blocks activation of NF-κB, JNK, and Erk pathways by AMP-modifying Rho GTPases, thereby inhibiting transcription of target genes including pro-inflammatory and anti-apoptotic factors; VopS disrupts Nox2 binding to Rho GTPases through AMP-modification, suppressing superoxide production. (B) The IbpA protein modifies host proteins via AMPylation, blocking Rac-PAK, RhoA-Rht, and Cdc42-PAK interactions. This inhibits actin cytoskeletal assembly in host cells, leading to cell rounding and death
